Relations of Homo sapiens SLC9A4 in Recon X, through Pathway Commons
Pathway Commons derived these pairs by rule from the database's reactions. Any PMIDs belong to those reactions, and may not test the pair.

SLC9A4 catalyses a step that follows the step catalysed by ATP1A1 [PMID 2430951, 2477373, 2536298, 2559024, 2581505, 2838329 and 20 more]; ATP1A2 [PMID 2430951, 2477373, 2536298, 2559024, 2581505, 2838329 and 20 more]; ATP1A3 [PMID 2430951, 2477373, 2536298, 2559024, 2581505, 2838329 and 20 more]; ATP1A4 [PMID 2430951, 2477373, 2536298, 2559024, 2581505, 2838329 and 20 more]; ATP1B1 [PMID 2430951, 2477373, 2536298, 2559024, 2581505, 2838329 and 20 more]; ATP1B2 [PMID 2430951, 2477373, 2536298, 2559024, 2581505, 2838329 and 20 more]; ATP1B3 [PMID 2430951, 2477373, 2536298, 2559024, 2581505, 2838329 and 20 more]; ATP1B4 [PMID 2536298, 2581505, 7631746, 7759094, 8199403, 8595899 and 6 more]; CLTRN [PMID 2536298, 2581505, 7631746, 7759094, 8199403, 8595899 and 8 more]; RRM1 [PMID 1324004, 2206910, 2536298, 2581505, 7631746, 7759094 and 11 more]; RRM2 [PMID 1324004, 2206910, 2536298, 2581505, 7631746, 7759094 and 11 more]; RRM2B [PMID 1324004, 2206910, 2536298, 2581505, 7631746, 7759094 and 11 more]; SLC10A2 [PMID 2536298, 2581505, 6469982, 7592981, 7631746, 7759094 and 9 more]; SLC12A1 [PMID 2536298, 2581505, 7629105, 7631746, 7759094, 8199403 and 8 more]; SLC12A3 [PMID 2536298, 2581505, 7631746, 7759094, 8199403, 8528245 and 7 more]; SLC13A1 [PMID 2536298, 2581505, 7631746, 7759094, 8199403, 8595899 and 5 more]; SLC13A2 [PMID 2536298, 2581505, 7631746, 7759094, 8199403, 8595899 and 7 more]; SLC13A3 [PMID 2536298, 2581505, 7631746, 7759094, 8199403, 8595899 and 5 more]; SLC13A4 [PMID 2536298, 2581505, 7631746, 7759094, 8199403, 8595899 and 5 more]; SLC13A5 [PMID 2536298, 2581505, 7631746, 7759094, 8199403, 8595899 and 7 more]; SLC17A1 [PMID 2536298, 2581505, 7631746, 7759094, 8199403, 8595899 and 7 more]; SLC17A2 [PMID 2536298, 2581505, 7631746, 7759094, 8199403, 8595899 and 7 more]; SLC17A3 [PMID 2536298, 2581505, 7631746, 7759094, 8199403, 8595899 and 7 more]; SLC17A4 [PMID 2536298, 2581505, 7631746, 7759094, 8199403, 8595899 and 7 more]; SLC1A1 [PMID 2536298, 2581505, 7631746, 7759094, 8199403, 8595899 and 4 more].
SLC9A4 catalyses a step that follows the step catalysed by SLC1A2 [PMID 2536298, 2581505, 7631746, 7759094, 8199403, 8595899 and 4 more]; SLC1A4 [PMID 2536298, 2581505, 7631746, 7759094, 8199403, 8595899 and 6 more]; SLC1A5 [PMID 2536298, 2581505, 7631746, 7759094, 8199403, 8595899 and 4 more]; SLC1A6 [PMID 2536298, 2581505, 7631746, 7759094, 8199403, 8595899 and 4 more]; SLC1A7 [PMID 2536298, 2581505, 7631746, 7759094, 8199403, 8595899 and 4 more]; SLC20A1 [PMID 2536298, 2581505, 7631746, 7759094, 8199403, 8595899 and 7 more]; SLC22A5 [PMID 2536298, 2581505, 7631746, 7759094, 8199403, 8595899 and 10 more]; SLC23A1 [PMID 2536298, 2581505, 7631746, 7759094, 8199403, 8595899 and 11 more]; SLC24A2 [PMID 2536298, 2581505, 7631746, 7759094, 8199403, 8595899 and 9 more]; SLC24A3 [PMID 2536298, 2581505, 7631746, 7759094, 8199403, 8595899 and 9 more]; SLC25A20 [PMID 2536298, 2581505, 7631746, 7759094, 8199403, 8595899 and 4 more]; SLC27A2 [PMID 2536298, 2581505, 7631746, 7759094, 8199403, 8595899 and 6 more]; SLC27A3 [PMID 2536298, 2581505, 7631746, 7759094, 8199403, 8595899 and 6 more]; SLC27A4 [PMID 2536298, 2581505, 7631746, 7759094, 8199403, 8595899 and 6 more]; SLC27A5 [PMID 2536298, 2581505, 7631746, 7759094, 8199403, 8595899 and 6 more]; SLC28A2 [PMID 2536298, 2581505, 7631746, 7759094, 8199403, 8595899 and 4 more]; SLC28A3 [PMID 2536298, 2581505, 7631746, 7759094, 8199403, 8595899 and 4 more]; SLC34A2 [PMID 2536298, 2581505, 7631746, 7759094, 8199403, 8595899 and 7 more]; SLC34A3 [PMID 2536298, 2581505, 7631746, 7759094, 8199403, 8595899 and 7 more]; SLC38A1 [PMID 1348489, 1376926, 2536298, 2581505, 7534987, 7631746 and 18 more]; SLC38A2 [PMID 1348489, 2536298, 2581505, 7534987, 7631746, 7759094 and 16 more]; SLC38A3 [PMID 2536298, 2581505, 7631746, 7759094, 8199403, 8595899 and 6 more]; SLC38A4 [PMID 1348489, 1376926, 2536298, 2581505, 7534987, 7631746 and 18 more]; SLC38A5 [PMID 2536298, 2581505, 7631746, 7759094, 8199403, 8595899 and 6 more]; SLC3A1 [PMID 2536298, 2581505, 7631746, 7759094, 8199403, 8595899 and 4 more].
SLC9A4 catalyses a step that follows the step catalysed by SLC3A2 [PMID 1348489, 1376926, 2536298, 2581505, 7534987, 7631746 and 18 more]; SLC4A10 [PMID 2536298, 2581505, 7631746, 7759094, 8199403, 8595899 and 4 more]; SLC4A7 [PMID 2536298, 2581505, 7631746, 7759094, 8199403, 8595899 and 16 more]; SLC4A8 [PMID 2536298, 2581505, 7631746, 7759094, 8199403, 8595899 and 4 more]; SLC5A1 [PMID 2536298, 2581505, 7631746, 7759094, 8199403, 8595899 and 5 more]; SLC5A10 [PMID 1372904, 1415574, 2536298, 2581505, 7537337, 7631746 and 12 more]; SLC5A11 [PMID 1372904, 2536298, 2581505, 7537337, 7631746, 7759094 and 10 more]; SLC5A12 [PMID 1372904, 1415574, 2536298, 2581505, 7537337, 7631746 and 12 more]; SLC5A2 [PMID 1372904, 1415574, 2536298, 2581505, 7537337, 7631746 and 12 more]; SLC5A3 [PMID 1372904, 1415574, 2536298, 2581505, 7537337, 7631746 and 14 more]; SLC5A5 [PMID 2536298, 2581505, 7631746, 7759094, 8199403, 8559252 and 11 more]; SLC5A7 [PMID 2536298, 2581505, 7631746, 7759094, 8199403, 8595899 and 6 more]; SLC5A9 [PMID 1372904, 1415574, 2536298, 2581505, 7537337, 7631746 and 13 more]; SLC6A1 [PMID 2536298, 2581505, 7631746, 7759094, 8199403, 8595899 and 4 more]; SLC6A11 [PMID 2536298, 2581505, 7631746, 7759094, 8199403, 8595899 and 4 more]; SLC6A12 [PMID 2536298, 2581505, 7631746, 7759094, 8199403, 8595899 and 4 more]; SLC6A13 [PMID 2536298, 2581505, 7631746, 7759094, 8199403, 8595899 and 4 more]; SLC6A14 [PMID 1348489, 1376926, 2536298, 2581505, 7534987, 7631746 and 21 more]; SLC6A2 [PMID 2536298, 2581505, 7631746, 7759094, 8199403, 8595899 and 4 more]; SLC6A20 [PMID 2536298, 2581505, 7631746, 7759094, 8199403, 8595899 and 8 more]; SLC6A3 [PMID 2536298, 2581505, 7631746, 7759094, 8199403, 8595899 and 4 more]; SLC6A4 [PMID 2536298, 2581505, 7631746, 7759094, 8199403, 8595899 and 4 more]; SLC6A5 [PMID 2536298, 2581505, 7631746, 7759094, 8199403, 8595899 and 4 more]; SLC6A6 [PMID 1324004, 2206910, 2536298, 2581505, 7631746, 7759094 and 11 more]; SLC6A7 [PMID 2536298, 2581505, 7631746, 7759094, 8199403, 8595899 and 4 more].
SLC9A4 catalyses a step that follows the step catalysed by SLC6A8 [PMID 2536298, 2581505, 7631746, 7759094, 8199403, 8595899 and 4 more]; SLC7A1 [PMID 1348489, 1376926, 2536298, 2581505, 7534987, 7631746 and 18 more]; SLC7A2 [PMID 1348489, 1376926, 2536298, 2581505, 7534987, 7631746 and 18 more]; SLC7A3 [PMID 1348489, 1376926, 2536298, 2581505, 7534987, 7631746 and 18 more]; SLC7A5 [PMID 2536298, 2581505, 7631746, 7759094, 8199403, 8595899 and 5 more]; SLC7A6 [PMID 2536298, 2581505, 7631746, 7759094, 8199403, 8595899 and 7 more]; SLC7A7 [PMID 2536298, 2581505, 7631746, 7759094, 8199403, 8595899 and 6 more]; SLC7A9 [PMID 2536298, 2581505, 7631746, 7759094, 8199403, 8595899 and 4 more]; SLC8A2 [PMID 2484986, 2536298, 2581505, 7631746, 7759094, 8199403 and 5 more]; SLC9A1 [PMID 2536298, 2581505, 7631746, 7759094, 8199403, 8595899 and 3 more]; SLC9A2 [PMID 2536298, 2581505, 7631746, 7759094, 8199403, 8595899 and 3 more]; SLC9A3 [PMID 2536298, 2581505, 7631746, 7759094, 8199403, 8595899 and 3 more]; SLC9A7 [PMID 2536298, 2581505, 7631746, 7759094, 8199403, 8595899 and 5 more]; SLC9A8 [PMID 2536298, 2581505, 7631746, 7759094, 8199403, 8595899 and 5 more].
SLC9A4 catalyses a step that precedes the step catalysed by ATP1A1 [PMID 2430951, 2477373, 2536298, 2559024, 2581505, 2838329 and 20 more]; ATP1A2 [PMID 2430951, 2477373, 2536298, 2559024, 2581505, 2838329 and 20 more]; ATP1A3 [PMID 2430951, 2477373, 2536298, 2559024, 2581505, 2838329 and 20 more]; ATP1A4 [PMID 2430951, 2477373, 2536298, 2559024, 2581505, 2838329 and 20 more]; ATP1B1 [PMID 2430951, 2477373, 2536298, 2559024, 2581505, 2838329 and 20 more]; ATP1B2 [PMID 2430951, 2477373, 2536298, 2559024, 2581505, 2838329 and 20 more]; ATP1B3 [PMID 2430951, 2477373, 2536298, 2559024, 2581505, 2838329 and 20 more]; ATP1B4 [PMID 2536298, 2581505, 7631746, 7759094, 8199403, 8595899 and 6 more]; CLTRN [PMID 2536298, 2581505, 7631746, 7759094, 8199403, 8595899 and 8 more]; RRM1 [PMID 1324004, 2206910, 2536298, 2581505, 7631746, 7759094 and 11 more]; RRM2 [PMID 1324004, 2206910, 2536298, 2581505, 7631746, 7759094 and 11 more]; RRM2B [PMID 1324004, 2206910, 2536298, 2581505, 7631746, 7759094 and 11 more]; SLC10A2 [PMID 2536298, 2581505, 6469982, 7592981, 7631746, 7759094 and 9 more]; SLC12A1 [PMID 2536298, 2581505, 7629105, 7631746, 7759094, 8199403 and 8 more]; SLC12A3 [PMID 2536298, 2581505, 7631746, 7759094, 8199403, 8528245 and 7 more]; SLC13A1 [PMID 2536298, 2581505, 7631746, 7759094, 8199403, 8595899 and 5 more]; SLC13A2 [PMID 2536298, 2581505, 7631746, 7759094, 8199403, 8595899 and 7 more]; SLC13A3 [PMID 2536298, 2581505, 7631746, 7759094, 8199403, 8595899 and 5 more]; SLC13A4 [PMID 2536298, 2581505, 7631746, 7759094, 8199403, 8595899 and 5 more]; SLC13A5 [PMID 2536298, 2581505, 7631746, 7759094, 8199403, 8595899 and 7 more]; SLC1A1 [PMID 2536298, 2581505, 7631746, 7759094, 8199403, 8595899 and 4 more]; SLC1A2 [PMID 2536298, 2581505, 7631746, 7759094, 8199403, 8595899 and 4 more]; SLC1A4 [PMID 2536298, 2581505, 7631746, 7759094, 8199403, 8595899 and 6 more]; SLC1A5 [PMID 2536298, 2581505, 7631746, 7759094, 8199403, 8595899 and 4 more]; SLC1A6 [PMID 2536298, 2581505, 7631746, 7759094, 8199403, 8595899 and 4 more].
SLC9A4 catalyses a step that precedes the step catalysed by SLC1A7 [PMID 2536298, 2581505, 7631746, 7759094, 8199403, 8595899 and 4 more]; SLC22A5 [PMID 2536298, 2581505, 7631746, 7759094, 8199403, 8595899 and 10 more]; SLC23A1 [PMID 2536298, 2581505, 7631746, 7759094, 8199403, 8595899 and 11 more]; SLC24A2 [PMID 2536298, 2581505, 7631746, 7759094, 8199403, 8595899 and 9 more]; SLC24A3 [PMID 2536298, 2581505, 7631746, 7759094, 8199403, 8595899 and 9 more]; SLC25A20 [PMID 2536298, 2581505, 7631746, 7759094, 8199403, 8595899 and 4 more]; SLC27A2 [PMID 2536298, 2581505, 7631746, 7759094, 8199403, 8595899 and 6 more]; SLC27A3 [PMID 2536298, 2581505, 7631746, 7759094, 8199403, 8595899 and 6 more]; SLC27A4 [PMID 2536298, 2581505, 7631746, 7759094, 8199403, 8595899 and 6 more]; SLC27A5 [PMID 2536298, 2581505, 7631746, 7759094, 8199403, 8595899 and 6 more]; SLC28A2 [PMID 2536298, 2581505, 7631746, 7759094, 8199403, 8595899 and 4 more]; SLC28A3 [PMID 2536298, 2581505, 7631746, 7759094, 8199403, 8595899 and 4 more]; SLC38A1 [PMID 1348489, 1376926, 2536298, 2581505, 7534987, 7631746 and 18 more]; SLC38A2 [PMID 1348489, 2536298, 2581505, 7534987, 7631746, 7759094 and 16 more]; SLC38A3 [PMID 2536298, 2581505, 7631746, 7759094, 8199403, 8595899 and 6 more]; SLC38A4 [PMID 1348489, 1376926, 2536298, 2581505, 7534987, 7631746 and 18 more]; SLC38A5 [PMID 2536298, 2581505, 7631746, 7759094, 8199403, 8595899 and 6 more]; SLC3A1 [PMID 2536298, 2581505, 7631746, 7759094, 8199403, 8595899 and 4 more]; SLC3A2 [PMID 1348489, 1376926, 2536298, 2581505, 7534987, 7631746 and 18 more]; SLC4A10 [PMID 2536298, 2581505, 7631746, 7759094, 8199403, 8595899 and 4 more]; SLC4A7 [PMID 2536298, 2581505, 7631746, 7759094, 8199403, 8595899 and 16 more]; SLC4A8 [PMID 2536298, 2581505, 7631746, 7759094, 8199403, 8595899 and 4 more]; SLC5A1 [PMID 2536298, 2581505, 7631746, 7759094, 8199403, 8595899 and 5 more]; SLC5A10 [PMID 1372904, 1415574, 2536298, 2581505, 7537337, 7631746 and 12 more]; SLC5A11 [PMID 1372904, 2536298, 2581505, 7537337, 7631746, 7759094 and 10 more].
SLC9A4 catalyses a step that precedes the step catalysed by SLC5A12 [PMID 1372904, 1415574, 2536298, 2581505, 7537337, 7631746 and 12 more]; SLC5A2 [PMID 1372904, 1415574, 2536298, 2581505, 7537337, 7631746 and 12 more]; SLC5A3 [PMID 1372904, 1415574, 2536298, 2581505, 7537337, 7631746 and 14 more]; SLC5A5 [PMID 2536298, 2581505, 7631746, 7759094, 8199403, 8559252 and 11 more]; SLC5A7 [PMID 2536298, 2581505, 7631746, 7759094, 8199403, 8595899 and 6 more]; SLC5A9 [PMID 1372904, 1415574, 2536298, 2581505, 7537337, 7631746 and 13 more]; SLC6A1 [PMID 2536298, 2581505, 7631746, 7759094, 8199403, 8595899 and 4 more]; SLC6A11 [PMID 2536298, 2581505, 7631746, 7759094, 8199403, 8595899 and 4 more]; SLC6A12 [PMID 2536298, 2581505, 7631746, 7759094, 8199403, 8595899 and 4 more]; SLC6A13 [PMID 2536298, 2581505, 7631746, 7759094, 8199403, 8595899 and 4 more]; SLC6A14 [PMID 1348489, 1376926, 2536298, 2581505, 7534987, 7631746 and 21 more]; SLC6A2 [PMID 2536298, 2581505, 7631746, 7759094, 8199403, 8595899 and 4 more]; SLC6A20 [PMID 2536298, 2581505, 7631746, 7759094, 8199403, 8595899 and 8 more]; SLC6A3 [PMID 2536298, 2581505, 7631746, 7759094, 8199403, 8595899 and 4 more]; SLC6A4 [PMID 2536298, 2581505, 7631746, 7759094, 8199403, 8595899 and 4 more]; SLC6A5 [PMID 2536298, 2581505, 7631746, 7759094, 8199403, 8595899 and 4 more]; SLC6A6 [PMID 1324004, 2206910, 2536298, 2581505, 7631746, 7759094 and 11 more]; SLC6A7 [PMID 2536298, 2581505, 7631746, 7759094, 8199403, 8595899 and 4 more]; SLC6A8 [PMID 2536298, 2581505, 7631746, 7759094, 8199403, 8595899 and 4 more]; SLC7A1 [PMID 1348489, 1376926, 2536298, 2581505, 7534987, 7631746 and 18 more]; SLC7A2 [PMID 1348489, 1376926, 2536298, 2581505, 7534987, 7631746 and 18 more]; SLC7A3 [PMID 1348489, 1376926, 2536298, 2581505, 7534987, 7631746 and 18 more]; SLC7A5 [PMID 2536298, 2581505, 7631746, 7759094, 8199403, 8595899 and 5 more]; SLC7A6 [PMID 2536298, 2581505, 7631746, 7759094, 8199403, 8595899 and 7 more]; SLC7A7 [PMID 2536298, 2581505, 7631746, 7759094, 8199403, 8595899 and 6 more].
SLC9A4 catalyses a step that precedes the step catalysed by SLC8A2 [PMID 2484986, 2536298, 2581505, 7631746, 7759094, 8199403 and 5 more]; SLC9A1 [PMID 2536298, 2581505, 7631746, 7759094, 8199403, 8595899 and 3 more]; SLC9A2 [PMID 2536298, 2581505, 7631746, 7759094, 8199403, 8595899 and 3 more]; SLC9A3 [PMID 2536298, 2581505, 7631746, 7759094, 8199403, 8595899 and 3 more]; SLC9A7 [PMID 2536298, 2581505, 7631746, 7759094, 8199403, 8595899 and 7 more]; SLC9A8 [PMID 2536298, 2581505, 7631746, 7759094, 8199403, 8595899 and 6 more].
SLC9A4 controls transport of the chemical Sodium [PMID 2536298, 2581505, 7631746, 7759094, 8199403, 8595899 and 3 more].